MNXR186153: reaction in the MetaNetX namespace

Reaction: Deoxy-Ribonucleoside-Monophosphates + Nucleosides = Deoxy-Ribonucleosides + nucleoside 5'-phosphate
Not balanced or not checked.
Compounds:
- Deoxy-Ribonucleoside-Monophosphates (MNXM507649; seedM:cpd26940), C5H8O6P*, charge -2, SMILES [*][C@H]1C[C@H](O)[C@@H](COP(=O)([O-])[O-])O1
- Nucleosides (MNXM96970; seedM:cpd27688), C5H8O3*2, charge 0, SMILES [*][C@@H]1[C@H](O)[C@@H](CO)O[C@H]1[*]
- Deoxy-Ribonucleosides (MNXM507651; seedM:cpd26942), C5H9O3*, charge 0, SMILES [*][C@H]1C[C@H](O)[C@@H](CO)O1
- nucleoside 5'-phosphate (MNXM737906; chebi:16701), C5H9O6P*2, charge 0, SMILES [*][C@@H]1[C@H](O)[C@@H](COP(=O)(O)O)O[C@H]1[*]

The same reaction in each source database:
- ModelSEED rxn45178: Deoxy-Ribonucleosides + Nucleoside-Monophosphates = Deoxy-Ribonucleoside-Monophosphates + Nucleosides
